MNXR205720: reaction in the MetaNetX namespace

Reaction: Protein-Glutamine + Alkylamine = Protein-N5-Alkylglutamine + NH4(+)
Not balanced or not checked.

The same reaction in each source database:
- VMH HMR_9496: Protein-Glutamine + Alkylamine => Ammonium + Protein-N5-Alkylglutamine
